MNXR183003: reaction in the MetaNetX namespace

Reaction: phosphatidylethanolamine (MNXM115) + (GlcN)1(Ino(acyl)-P)1(Man)1 (MNXM174057) = (GlcN)1(Ino(acyl)-P)1(Man)1(EtN)1(P)1 (MNXM174058) + 1,2-Diacyl-sn-glycerol (MNXM738571)
Not balanced or not checked.
Compounds:
- phosphatidylethanolamine (MNXM115; chebi:16038), C7H12NO8P*2, charge 0, SMILES [*]C(=O)OCC(COP(=O)(O)OCCN)OC([*])=O
- (GlcN)1(Ino(acyl)-P)1(Man)1 (MNXM174057; seedM:cpd21600)
- (GlcN)1(Ino(acyl)-P)1(Man)1(EtN)1(P)1 (MNXM174058; seedM:cpd21601)
- 1,2-Diacyl-sn-glycerol (MNXM738571; seedM:cpd11423), C5H6O5*2, charge 0, SMILES [*]C(=O)OCC(CO)OC([*])=O

The same reaction in each source database:
- ModelSEED rxn39530: Phosphatidylethanolamine + (GlcN)1(Ino(acyl)-P)1(Man)1 = 1,2-Diacyl-sn-glycerol + (GlcN)1(Ino(acyl)-P)1(Man)1(EtN)1(P)1
